EC 3.6.1.53: Mn(2+)-dependent ADP-ribose/CDP-alcohol diphosphatase

Reaction catalysed:
- CDP-choline + H2O = phosphocholine + CMP + 2 H(+)
- ADP-D-ribose + H2O = D-ribose 5-phosphate + AMP + 2 H(+)
Other names: ADPRibase-Mn; Mn(2+)-dependent ADP-ribose/CDP-alcohol pyrophosphatase
Comments:
- Requires Mn(2+).
- Unlike EC 3.6.1.13, it cannot utilize Mg(2+).
- ADP-D-ribose, CDP-choline, CDP-ethanolamine and ADP are substrates for this enzyme but ADP-D-glucose, UDP-D-glucose, CDP-D-glucose, CDP, CMP and AMP are not hydrolyzed.
- The mammalian enzyme hydrolyzes cyclic ADP-ribose to 1-(5-phospho-beta-D-ribosyl)-AMP with ~100-fold lower efficiency than ADP-D-ribose.
- In rat, the enzyme is found predominantly in thymus and spleen.
Class: Hydrolases (EC 3.-.-.-) > Acting on acid anhydrides (EC 3.6.-.-) > In phosphorus-containing anhydrides (EC 3.6.1.-)
Rhea reactions: ADP-D-ribose + H2O = D-ribose 5-phosphate + AMP + 2 H(+) (RHEA:10412); CDP-choline + H2O = phosphocholine + CMP + 2 H(+) (RHEA:32487); ADP + H2O = AMP + phosphate + H(+) (RHEA:61436); CDP-ethanolamine + H2O = phosphoethanolamine + CMP + 2 H(+) (RHEA:86791); cyclic ADP-beta-D-ribose + H2O = 1-(5-phospho-beta-D-ribosyl)-5'-AMP + 2 H(+) (RHEA:86799)
Cofactors recorded on its proteins: Mn(2+) (7), Mg(2+) (2)

Swiss-Prot proteins (9 in 9 organisms):
- Arabidopsis thaliana (Mouse-ear cress): At4g24730 (Q9SB68)
- Bos taurus (Bovine): ADPRM (A7YY53)
- Danio rerio (Zebrafish) (Brachydanio rerio): adprm (Q7T291)
- Homo sapiens (Human): ADPRM (Q3LIE5)
- Mus musculus (Mouse): Adprm (Q99KS6)
- Oryza sativa subsp. japonica (Rice): Os07g0688000 (Q8H5F8)
- Rattus norvegicus (Rat): Adprm (Q5M886)
- Xenopus laevis (African clawed frog): adprm (Q7T0Q0)
- Xenopus tropicalis (Western clawed frog) (Silurana tropicalis): adprm (Q66JJ3)
